dTDP-4-amino-4,6-dideoxy-D-glucose transaminase
KEGG ortholog K13308
Symbol: desI, eryCIV
EC: 2.6.1.33

Reactions catalysed
  dTDP-4-amino-4,6-dideoxy-D-glucose + 2-Oxoglutarate <=> dTDP-4-oxo-6-deoxy-D-glucose + L-Glutamate (R02773)

Pathways
  Polyketide sugar unit biosynthesis (map00523)
  Metabolic pathways (map01100)
  Biosynthesis of secondary metabolites (map01110)
  Biosynthesis of nucleotide sugars (map01250)

Modules
  dTDP-D-desosamine biosynthesis (M00797)

Functional classification
  Enzymes > 2. Transferases > 2.6  Transferring nitrogenous groups > 2.6.1  Transaminases > 2.6.1.33  dTDP-4-amino-4,6-dideoxy-D-glucose transaminase

Cross-references
  COG: COG0399
  GO: 0019179

References
  Burgie ES and Holden HM. Molecular architecture of DesI: a key enzyme in the biosynthesis of desosamine. Biochemistry 46:8999-9006 (2007) doi:10.1021/bi700751d
  Xue Y et al. A gene cluster for macrolide antibiotic biosynthesis in Streptomyces venezuelae: architecture of metabolic diversity. Proc Natl Acad Sci U S A 95:12111-6 (1998) PMID:9770448
